Riboflavin biosynthesis in Actinobacillus pleuropneumoniae serotype 5b (strain L20)

Class: Cofactor biosynthesis

Sub-pathway: 2-hydroxy-3-oxobutyl phosphate from D-ribulose 5-phosphate
Step 1 of 1: Riboflavin biosynthesis protein RibBA, gene ribBA (APL_0384), UniProt A3MZA2, EC 4.1.99.12, 3.5.4.25
  D-ribulose 5-phosphate = (2S)-2-hydroxy-3-oxobutyl phosphate + formate + H(+) [RHEA:18457]
  GTP + 4 H2O = 2,5-diamino-6-hydroxy-4-(5-phosphoribosylamino)-pyrimidine + formate + 2 phosphate + 3 H(+) [RHEA:23704]
  Cofactors: Mg(2+), Mn(2+), Zn(2+)
  Function: Catalyzes the conversion of D-ribulose 5-phosphate to formate and 3,4-dihydroxy-2-butanone 4-phosphate.
  Function: Catalyzes the conversion of GTP to 2,5-diamino-6-ribosylamino-4(3H)-pyrimidinone 5'-phosphate (DARP), formate and pyrophosphate.
  Evidence for the pathway: by sequence model

Sub-pathway: 5-amino-6-(D-ribitylamino)uracil from GTP
Step 1 of 4: Riboflavin biosynthesis protein RibBA, gene ribBA (APL_0384), UniProt A3MZA2, EC 4.1.99.12, 3.5.4.25
  D-ribulose 5-phosphate = (2S)-2-hydroxy-3-oxobutyl phosphate + formate + H(+) [RHEA:18457]
  GTP + 4 H2O = 2,5-diamino-6-hydroxy-4-(5-phosphoribosylamino)-pyrimidine + formate + 2 phosphate + 3 H(+) [RHEA:23704]
  Cofactors: Mg(2+), Mn(2+), Zn(2+)
  Evidence for the pathway: by sequence model

Sub-pathway: riboflavin from 2-hydroxy-3-oxobutyl phosphate and 5-amino-6-(D-ribitylamino)uracil
Step 1 of 2: 6,7-dimethyl-8-ribityllumazine synthase, gene ribH (APL_0385), UniProt A3MZA3, EC 2.5.1.78
  (2S)-2-hydroxy-3-oxobutyl phosphate + 5-amino-6-(D-ribitylamino)uracil = 6,7-dimethyl-8-(1-D-ribityl)lumazine + phosphate + 2 H2O + H(+) [RHEA:26152]
  Evidence for the pathway: by sequence model
